Reaction: (2R,3R)-dihydroquercetin (MNXM1370060) + H(+) (MNXM1) + O2 (MNXM735438) + NADPH (MNXM738702) = NADP(+) (MNXM5) + (2R,3R)-2,3-dihydrogossypetin (MNXM732591) + H2O (WATER)
Mass and charge balanced.
Compounds:
- (2R,3R)-dihydroquercetin (MNXM1370060; chebi:17948), C15H12O7, charge 0, SMILES O=C1C2=C(O)C=C(O)C=C2O[C@H](C2=CC=C(O)C(O)=C2)[C@H]1O
- H(+) (MNXM1; mnx:PROTON), H, charge 1, SMILES [H+]
- O2 (MNXM735438; chebi:15379), O2, charge 0, SMILES O=O
- NADPH (MNXM738702; chebi:57783), C21H26N7O17P3, charge -4, SMILES NC(=O)C1=CN([C@@H]2O[C@H](COP(=O)([O-])OP(=O)([O-])OC[C@H]3O[C@@H](N4C=NC5=C4N=CN=C5N)[C@H](OP(=O)([O-])[O-])[C@@H]3O)[C@@H](O)[C@H]2O)C=CC1
- NADP(+) (MNXM5; chebi:58349), C21H25N7O17P3, charge -3, SMILES NC(=O)C1=CC=C[N+]([C@@H]2O[C@H](COP(=O)([O-])OP(=O)([O-])OC[C@H]3O[C@@H](N4C=NC5=C4N=CN=C5N)[C@H](OP(=O)([O-])[O-])[C@@H]3O)[C@@H](O)[C@H]2O)=C1
- (2R,3R)-2,3-dihydrogossypetin (MNXM732591; chebi:16965), C15H12O8, charge 0, SMILES O=C1C2=C(O[C@H](C3=CC=C(O)C(O)=C3)[C@H]1O)C(O)=C(O)C=C2O
- H2O (WATER; mnx:WATER), H2O, charge 0, SMILES [H]O[H]

The same reaction in each source database:
- KEGG: Taxifolin + Oxygen + NADPH + H+ <=> 2,3-Dihydrogossypetin + NADP+ + H2O
- Rhea: (2R,3R)-dihydroquercetin + NADPH + O2 + H(+) = (2R,3R)-2,3-dihydrogossypetin + NADP(+) + H2O
- ModelSEED: NADPH + O2 + H+ + Taxifolin = H2O + NADP + 2,3-Dihydrogossypetin

Names: taxifolin,NADPH:oxygen oxidoreductase (8-hydroxylating); R03638; taxifolin 8-monooxygenase; taxifolin hydroxylase; taxifolin,NAD(P)H:oxygen oxidoreductase (8-hydroxylating)
EC numbers: 1.14.13.19 (taxifolin 8-monooxygenase)
Source identifiers: KEGG R03638, Rhea 20389, ModelSEED rxn02600
MetaNetX MNXR108317
